d[D-Pal2]AVP
Type: peptide

Targets:
V1A receptor [AVPR1A] (antagonist; pKi 7.5-8.4; human; PMID 9322919, 12446593, 1649739)
V1B receptor [AVPR1B] (agonist, full agonist; pKi 7.3-7.9; human; PMID 9322919, 12446593, 1649739)
V2 receptor [AVPR2] (agonist; pKi 5.0-5.2; human; PMID 9322919, 12446593, 1649739)